Reaction: (S)-2-amino-6-oxoheptanedioate = H(+) + (S)-2,3,4,5-tetrahydrodipicolinate + H2O
Mass and charge balanced.
Compounds:
- (S)-2-amino-6-oxoheptanedioate (MNXM1873; chebi:58556), C7H10NO5, charge -1, SMILES [NH3+][C@@H](CCCC(=O)C(=O)[O-])C(=O)[O-]
- H(+) (MNXM1; mnx:PROTON), H, charge 1, SMILES [H+]
- (S)-2,3,4,5-tetrahydrodipicolinate (MNXM480; chebi:16845), C7H7NO4, charge -2, SMILES O=C([O-])C1=N[C@H](C(=O)[O-])CCC1
- H2O (WATER; mnx:WATER), H2O, charge 0, SMILES [H]O[H]

The same reaction in each source database:
- KEGG: L-2-Amino-6-oxoheptanedioate <=> 2,3,4,5-Tetrahydrodipicolinate + H2O
- MetaCyc: H+ + (S)-2,3,4,5-tetrahydrodipicolinate + H2O <=> L-alpha-amino-epsilon-keto-pimelate
- Rhea: (S)-2,3,4,5-tetrahydrodipicolinate + H2O + H(+) = (S)-2-amino-6-oxoheptanedioate
- ModelSEED: L-2-Amino-6-oxopimelate = H2O + H+ + tetrahydrodipicolinate

Names: R04336
EC numbers: 3.5.99; 3.5.99.-
Source identifiers: KEGG R04336, MetaCyc RXN-4821, Rhea 24797, ModelSEED rxn03012
MetaNetX MNXR108820
